Grp (MGI:MGI:95833)
Organism: Mus musculus
Type: Gene Ontology causal activity model

Annotated activities:
- Grp acts causally upstream of or within neuropeptide signaling pathway [sequence orthology: GO_REF:0000008]
- Grp has neuropeptide hormone activity [sequence orthology: GO_REF:0000008]
Other statements:
- Grp (located in extracellular region) [sequence orthology: GO_REF:0000008]